Organism: Homo sapiens

Receptors in cell-cell communication lists:
CSF3R (Granulocyte colony-stimulating factor receptor): listed by Baccin 2019 (via LIANA), CellCall (via LIANA), CellChatDB (via LIANA), CellChatDB v2, CellPhoneDB (via LIANA), CellPhoneDB v5, CellTalkDB, Cellinker (via LIANA), ConnectomeDB2025, EMBRACE (via LIANA), Guide to Pharmacology (via LIANA), ICELLNET (via LIANA), ICELLNET v2, Kirouac 2010 (via LIANA), LIANA consensus, LRdb, NicheNet v1, NicheNet v2, OmniPath ligrecextra, Pavlicev 2017, Qiao 2014, Ramilowski 2015, connectomeDB2020, iTALK; [this ligand] signalling; secreted signaling; KEGG: hsa04060; Signaling by Colony-Stimulating factor; ligand-receptor; Cytokine: type 1; secreted ligand; literature supported; stimulation; PMID 10537111, 10364174, 11091218, 16492764, 15676205, 23331499
CSF1R (Macrophage colony-stimulating factor 1 receptor): listed by Baccin 2019 (via LIANA), CellPhoneDB (via LIANA), CellTalkDB, EMBRACE (via LIANA), Guide to Pharmacology (via LIANA), LIANA consensus, LRdb, NicheNet v1, NicheNet v2, OmniPath ligrecextra, Ramilowski 2015, iTALK; literature supported; PMID 26198319, 32196115, 32103204
CSF2RA (Granulocyte-macrophage colony-stimulating factor receptor subunit alpha): listed by Guide to Pharmacology (via LIANA), LIANA consensus, NicheNet v1, NicheNet v2, OmniPath ligrecextra; predicted; stimulation; PMID 10572088, 23331499
CSF2RB (Cytokine receptor common subunit beta): listed by Guide to Pharmacology (via LIANA), OmniPath ligrecextra; stimulation

Ligand: CSF3
Protein name: Granulocyte colony-stimulating factor